complement C5

Ligands:
Approved drug: crovalimab (antibody, binding; pKd 9.8; human; PMID 30592762)
Approved drug: eculizumab (antibody, binding, selective; pKd 10.5; human)
Approved drug: eculizumab (antibody, binding, selective; pKd 10.5; human; PMID 29649283)
Approved drug: eculizumab (antibody, binding, selective; pKd 9.2; human; PMID 29649283)
Approved drug: pozelimab (antibody, binding; pKd 8.1; monkey; PMID 32384086)
Approved drug: pozelimab (antibody, binding; pKd 9.6; human; PMID 32384086)
Approved drug: ravulizumab (antibody, binding, selective; pKd 9.3; human; PMID 29649283)
Approved drug: ravulizumab (antibody, binding, selective; pKd 7.7; human; PMID 29649283)
Approved drug: avacincaptad pegol (inhibitor, binding; pIC50 9.8; human; Aptamer)
Approved drug: zilucoplan (inhibitor, binding, selective; human; PMID 30762205)
gefurulimab (antibody, binding, selective; pKd 10.3; human; PMID 38142486)
tesidolumab (antibody, binding, selective; pKd 10.9-11.7; human)